RHEA:28034: ribonucleoside-diphosphate reductase

Enzyme classification: EC 1.17.4.1, ribonucleoside-diphosphate reductase
Equation: dADP + [thioredoxin]-disulfide + H2O = [thioredoxin]-dithiol + ADP
Left side:
- dADP [dADP(3−)]: CHEBI:57667; formula C10H12N5O9P2, charge -3; SMILES Nc1ncnc2c1ncn2[C@H]1C[C@H](O)[C@@H](COP(=O)([O-])OP(=O)([O-])[O-])O1
- [thioredoxin]-disulfide: GENERIC:10700; reactive part L-cystine residue (CHEBI:50058, position n/n+3)
- H2O [water]: CHEBI:15377; formula H2O, charge 0; SMILES O
Right side:
- [thioredoxin]-dithiol: GENERIC:10698; reactive part L-cysteine residue (CHEBI:29950, position n); reactive part L-cysteine residue (CHEBI:29950, position n+3)
- ADP [ADP(3−)]: CHEBI:456216; formula C10H12N5O10P2, charge -3; SMILES Nc1ncnc2c1ncn2[C@@H]1O[C@H](COP(=O)([O-])OP(=O)([O-])[O-])[C@@H](O)[C@H]1O
Reaction SMILES (left to right): NC1=NC=NC2=C1N=CN2[C@H]1C[C@H](O)[C@@H](COP(=O)([O-])OP(=O)([O-])[O-])O1.*N[C@@H](CSSC[C@H](N*)C(*)=O)C(*)=O.[H]O[H]>>*N[C@@H](CS)C(*)=O.*N[C@@H](CS)C(*)=O.NC1=NC=NC2=C1N=CN2[C@@H]1O[C@H](COP(=O)([O-])OP(=O)([O-])[O-])[C@@H](O)[C@H]1O
Status: approved, chemically balanced.
Gene Ontology function: GO:0051061 ADP reductase activity
Cross-references: MetaCyc ADPREDUCT-RXN; EcoCyc ADPREDUCT-RXN; KEGG R02017
Specific form of: a 2'-deoxyribonucleoside 5'-diphosphate + [thioredoxin]-disulfide + H2O = a ribonucleoside 5'-diphosphate + [thioredoxin]-dithiol (RHEA:23252)

Enzymes curated in Swiss-Prot (14 proteins, 7 organisms):
- Homo sapiens (Human): RRM1, Ribonucleoside-diphosphate reductase large subunit (P23921; physiological direction right-to-left; experimental; PMID:21336276); RRM2, Ribonucleoside-diphosphate reductase subunit M2 (P31350; physiological direction right-to-left; experimental; PMID:21336276); RRM2B, Ribonucleoside-diphosphate reductase subunit M2 B (Q7LG56; physiological direction right-to-left; by similarity)
- Mus musculus (Mouse): Rrm1, Ribonucleoside-diphosphate reductase large subunit (P07742; physiological direction right-to-left; by similarity); Rrm2, Ribonucleoside-diphosphate reductase subunit M2 (P11157; physiological direction right-to-left; experimental; PMID:11517226); Rrm2b, Ribonucleoside-diphosphate reductase subunit M2 B (Q6PEE3; physiological direction right-to-left; by similarity)
- Danio rerio (Zebrafish) (Brachydanio rerio): rrm1, Ribonucleoside-diphosphate reductase large subunit (P79732; physiological direction right-to-left; by similarity); rrm2, Ribonucleoside-diphosphate reductase subunit M2 (P79733; physiological direction right-to-left; by similarity)
- Macaca fascicularis (Crab-eating macaque) (Cynomolgus monkey): RRM2B, Ribonucleoside-diphosphate reductase subunit M2 B (Q4R741; physiological direction right-to-left; by similarity); RRM2, Ribonucleoside-diphosphate reductase subunit M2 (Q4R7Q7; physiological direction right-to-left; by similarity)
- Mesocricetus auratus (Golden hamster): RRM2, Ribonucleoside-diphosphate reductase subunit M2 (Q60561; physiological direction right-to-left; by similarity)
- Pongo abelii (Sumatran orangutan) (Pongo pygmaeus abelii): RRM1, Ribonucleoside-diphosphate reductase large subunit (Q5R919; physiological direction right-to-left; by similarity); RRM2B, Ribonucleoside-diphosphate reductase subunit M2 B (Q5R9G0; physiological direction right-to-left; by similarity)
- Rattus norvegicus (Rat): Rrm2, Ribonucleoside-diphosphate reductase subunit M2 (Q4KLN6; physiological direction right-to-left; by similarity)

Literature: PMID:16376858
